MNXR183051: reaction in the MetaNetX namespace

Reaction: N-acetylneuraminate + a ganglioside GT1b (d18:1(4E)) = GQ1b + H2O
Not balanced or not checked.
Compounds:
- N-acetylneuraminate (MNXM1106046; chebi:35418), C11H18NO9, charge -1, SMILES CC(=O)N[C@H]1[C@H]([C@H](O)[C@H](O)CO)OC(O)(C(=O)[O-])C[C@@H]1O
- a ganglioside GT1b (d18:1(4E)) (MNXM732820; chebi:78452), C78H127N5O47*, charge -3, SMILES [*]C(=O)N[C@@H](CO[C@@H]1O[C@H](CO)[C@@H](O[C@@H]2O[C@H](CO)[C@H](O[C@@H]3O[C@H](CO)[C@H](O)[C@H](O[C@@H]4O[C@H](CO)[C@H](O)[C@H](O[C@]5(C(=O)[O-])C[C@H](O)[C@@H](NC(C)=O)[C@H]([C@H](O)[C@H](O)CO)O5)[C@H]4O)[C@H]3NC(C)=O)[C@H](O[C@]3(C(=O)[O-])C[C@H](O)[C@@H](NC(C)=O)[C@H]([C@H](O)[C@@H](CO)O[C@]4(C(=O)[O-])C[C@H](O)[C@@H](NC(C)=O)[C@H]([C@H](O)[C@H](O)CO)O4)O3)[C@H]2O)[C@H](O)[C@H]1O)[C@H](O)/C=C/CCCCCCCCCCCCC
- GQ1b (MNXM55634; keggG:G03812)
- H2O (WATER; mnx:WATER), H2O, charge 0, SMILES [H]O[H]

The same reaction in each source database:
- ModelSEED rxn39584: Neu5Ac + GT1b = H2O + GQ1b
